Mir298 (MGI:MGI:3619321)
Organism: Mus musculus
Type: Gene Ontology causal activity model

Annotated activities:
- Mir298 acts causally upstream of or within sensory perception of sound [expression pattern: PMID 23646144]
- Mir298 acts causally upstream of or within cellular response to leukemia inhibitory factor [expression pattern: PMID 20439489]
Other statements:
- Mir298 (part of RISC complex) [direct assay: PMID 23185045]